Candidate Homo sapiens genes, from OCR of the figure and alias matching: GYPE, EEF1A2, GPI

Caption: Schematic showing the main connections of the basal ganglia with a special emphasis on the SNpc and VTA midbrain nuclei. The major basal ganglia pathways consist of (1) the corticostriatal and thalamostriatal glutamatergic projections to the striatum, (2) the “direct” pathway: GABAergic afferents from the striatum that directly innervate the basal ganglia output nuclei, (3) the “indirect” pathway: striatal GABAergic afferents that indirectly innervate the output nuclei via the GPe and STN, (4) the GABAergic innervation of the thalamus by the GPi and SNr, and (5) the dopaminergic and GABAergic projections from the SNpc and VTA to the dorsal and ventral striatum, respectively. Note that for simplicity some connections are not depicted in this figure, and many of the illustrated nuclei share reciprocal connections. Line thickness indicates degree of connectivity between two brain structures. Abbreviations: GABA, γ-Aminobutyric acid; GPe, external segment of the globus pallidus; GPi, internal segment of the globus pallidus; SNpc, substantia nigra pars compacta; SNr, substantia nigra pars reticulata; STN, subthalamic nucleus; VP, ventral pallidum. See , , and for more details.
Paper: Manganese-Induced Parkinsonism Is Not Idiopathic Parkinson’s Disease: Environmental and Genetic Evidence. Tomás R. Guilarte, et al. Toxicol Sci. 2015 Aug;146(2):204-212. PMC4607750, FIG. 1
Pathway figure: Schematic showing the main connections of the basal ganglia with a special emphasis on the SNpc and VTA midbrain nuclei
